Relations of Homo sapiens UBE2NL in Comparative Toxicogenomics Database, through Pathway Commons
This database curates links between chemicals and genes. Its gene-to-gene pairs are inferred by rule, often only because both genes are linked to the same chemical, so the cited papers may not show a direct effect.

UBE2NL has its expression controlled by INS [PMID 28628672].
UBE2NL is affected by 3-isobutyl-1-methyl-7H-xanthine [PMID 28628672]; Lactic Acid [PMID 30851411]; atrazine [PMID 22378314]; benzatropine [PMID 34122009]; bisphenol A [PMID 28628672, 29275510]; dexamethasone [PMID 28628672]; haloperidol [PMID 34122009]; indometacin [PMID 28628672]; paracetamol [PMID 22230336]; urethane [PMID 28818685]; valproic acid [PMID 25979313].